Pathway figure: Interaction Between Non-Coding RNAs and Calcium Binding Proteins
Paper: The Interaction Between Non-Coding RNAs and Calcium Binding Proteins. Soudeh Ghafouri-Fard, et al. Front Oncol. 2022;12:848376. PMC8934394, F1
Candidate Homo sapiens genes, from OCR of the figure and alias matching: CAB39, MTOR, MIR107, NLRP3, MIR1265

Caption: The connection between CAB39 and miRNAs, as well as their role in human diseases. Inhibition of miRNA has resulted in increased CAB39 levels and increased activity of AMPK pathway. Cab39 has therefore been found as a miRNAs target, and these miRNAs modulate cardiotoxicity, osteoblasts, cytotoxicity, acute lung damage, chemoresistance, senescence, and cancer development through this RNA.
